Pathway figure: Targeting inflammation in atherosclerosis — from experimental insights to the clinic
Paper: Targeting inflammation in atherosclerosis — from experimental insights to the clinic. Oliver Soehnlein, et al. Nat Rev Drug Discov. 2021 May 11 :1-22. PMC8112476, F1
Automatic matches of the figure's words to Homo sapiens gene names (unchecked): CCL7, NLRP3, IL1B, TFPI

Caption: a | Overview of inflammatory processes. At the early stages of atherosclerosis, activated platelets secrete chemokines (such as C-C motif chemokine 5 (CCL5)) that promote adhesion of monocytes and neutrophils. Neutrophils themselves secrete chemotactic granule proteins (including cathelicidin, cathepsin G and CCL2), thus paving the way for arterial monocyte infiltration. The chemokine milieu is supplemented by chemokines secreted by activated smooth muscle cells (SMCs), such as CCL2 and CCL5. In progressing atherosclerotic lesions, medial SMCs migrate towards the developing fibrous cap where they undergo clonal expansion. SMC lipid loading triggers phenotype switching towards SMCs that express α-smooth muscle actin (αSMA+ SMCs), macrophage-like SMCs and smooth muscle foam cells. Heightened lipid loading of SMCs induces SMC apoptosis and — if not cleared quickly — necrosis. SMCs also undergo cell death after interaction with histone H4 presented in neutrophil extracellular traps (NETs). NET-associated cytotoxicity is observed during plaque erosion when NETs released at sites of disturbed flow induce endothelial cell desquamation. In systemic infections with Gram-negative organisms, which produce lipopolysaccharide (LPS), NET-associated histones promote the adhesion of monocytes, hence contributing to accelerated plaque growth under these conditions. Monocyte-derived macrophages ingest modified lipids and, in response, secrete inflammatory chemokines and cytokines. Excessive lipid uptake triggers macrophage proliferation or even cell death. b–d | Core inflammatory processes fuelled by SMCs (part b), macrophages (part c) and neutrophils (part d). b | Cholesterol uptake induces cell death in SMCs. SMC death, in turn, reduces the amount of extracellular matrix that is produced, which further fuels SMC death. Senescent SMCs release pro-inflammatory cytokines and matrix-degrading enzymes, including matrix metalloproteinases (MMPs). c | Priming and activation of the NACHT, LRR and PYD domains-containing protein 3 (NLRP3) inflammasome. Priming by cholesterol crystals, modified lipids such as oxidized low-density lipoproteins (oxLDL) or impaired cholesterol efflux triggers the nuclear factor-κB (NF-κB) signalling pathway, promoting the transcription of NLRP3 and pro-IL-1β. Assembly of the NLRP3 inflammasome induces activation of caspase 1, which cleaves pro-IL-1β into mature IL-1β. d | Release of NETs is licensed by cholesterol crystals, LPS, modified lipids and chemokines such as CCL7. NETs exert cytotoxicity by means of NET-resident histones, prime the NLRP3 inflammasome in macrophages and induce coagulation by cleavage of factor XII and tissue factor pathway inhibitor (TFPI), and by direct platelet activation.
